Other reactions (part 13 of 36)

ModelSEED model template for mycobacteria. Each reaction is followed by the functional roles that bring it into a model.

2-Acyl-sn-glycero-3-phosphoethanolamine (n-C16:0) + Phosphatidylglycerol dihexadecanoyl <=> Glycerophosphoethanolamine + acyl phosphatidylglycerol hexadecanoyl (rxn08827; gapfilling)
2-Acyl-sn-glycero-3-phosphoethanolamine hexadec-9-enoyl + Phosphatidylglycerol dihexadec-9-enoyl <=> Glycerophosphoethanolamine + acyl phosphatidylglycerol hexadec-9-enoyl (rxn08828; gapfilling)
2-Acyl-sn-glycero-3-phosphoethanolamine (n-C18:0) + Phosphatidylglycerol dioctadecanoyl <=> Glycerophosphoethanolamine + acyl phosphatidylglycerol octadecanoyl (rxn08829; gapfilling)
2-Acyl-sn-glycero-3-phosphoethanolamine octadec-11-enoyl + Phosphatidylglycerol dioctadec-11-enoyl <=> Glycerophosphoethanolamine + acyl phosphatidylglycerol octadec-11-enoyl (rxn08830; gapfilling)
2-Acyl-sn-glycero-3-phosphoglycerol dodecanoyl + Phosphatidylglycerol didodecanoyl <=> Glycerophosphoglycerol + acyl phosphatidylglycerol dodecanoyl (rxn08831; gapfilling)
2-Acyl-sn-glycero-3-phosphoglycerol tetradecanoyl + Phosphatidylglycerol ditetradecanoyl <=> Glycerophosphoglycerol + acyl phosphatidylglycerol tetradecanoyl (rxn08832; gapfilling)
2-Acyl-sn-glycero-3-phosphoglycerol tetradec-7-enoyl + Phosphatidylglycerol ditetradec-7-enoyl <=> Glycerophosphoglycerol + acyl phosphatidylglycerol tetradec-7-enoyl (rxn08833; gapfilling)
2-Acyl-sn-glycero-3-phosphoglycerol hexadecanoyl + Phosphatidylglycerol dihexadecanoyl <=> Glycerophosphoglycerol + acyl phosphatidylglycerol hexadecanoyl (rxn08834; gapfilling)
2-Acyl-sn-glycero-3-phosphoglycerol hexadec-9-enoyl + Phosphatidylglycerol dihexadec-9-enoyl <=> Glycerophosphoglycerol + acyl phosphatidylglycerol hexadec-9-enoyl (rxn08835; gapfilling)
2-Acyl-sn-glycero-3-phosphoglycerol octadecanoyl + Phosphatidylglycerol dioctadecanoyl <=> Glycerophosphoglycerol + acyl phosphatidylglycerol octadecanoyl (rxn08836; gapfilling)
2-Acyl-sn-glycero-3-phosphoglycerol octadec-11-enoyl + Phosphatidylglycerol dioctadec-11-enoyl <=> Glycerophosphoglycerol + acyl phosphatidylglycerol octadec-11-enoyl (rxn08837; gapfilling)
ATP + L-Lysine + tRNA(Lys) <=> PPi + AMP + L-Lysine-tRNA (Lys) (rxn08857; gapfilling)
Malonyl-acyl-carrierprotein- <=> CO2 + Acetyl-ACP (rxn08861; conditional)
H2O + two disacharide linked murein units, pentapeptide crosslinked tetrapeptide (A2pm->D-ala) (middle of chain) <=> D-Alanine + two disacharide linked murein units, tetrapeptide corsslinked tetrapeptide (A2pm->D-ala) (middle of chain) (rxn08890; gapfilling)
H2O + three disacharide linked murein units (pentapeptide crosslinked tetrapeptide (A2pm->D-ala) tetrapeptide corsslinked tetrapeptide (A2pm->D-ala)) (middle of chain) <=> D-Alanine + three disacharide linked murein units (tetrapeptide crosslinked tetrapeptide (A2pm->D-ala) & tetrapeptide corsslinked tetrapeptide (A2pm->D-ala)) (middle of chain) (rxn08891; gapfilling)
H2O + two linked disacharide pentapeptide and tetrapeptide murein units (uncrosslinked, middle of chain) <=> D-Alanine + two linked disacharide tetrapeptide murein units (uncrosslinked, middle of chain) (rxn08893; gapfilling)
H2O + two linked disacharide pentapeptide and tripeptide murein units (uncrosslinked, middle of chain) <=> D-Alanine + two linked disacharide tetrapeptide and tripeptide murein units (uncrosslinked, middle of chain) (rxn08894; gapfilling)
2 H2O + two disacharide linked murein units, tetrapeptide corsslinked tetrapeptide (A2pm->D-ala) (middle of chain) <=> two linked disacharide tetrapeptide murein units (uncrosslinked, middle of chain) (rxn08895; gapfilling)
H2O + two disacharide linked murein units, tripeptide crosslinked tetrapeptide (A2pm->D-ala) (middle of chain) <=> two linked disacharide tetrapeptide and tripeptide murein units (uncrosslinked, middle of chain) (rxn08896; gapfilling)
2 H2O + two disacharide linked murein units, pentapeptide crosslinked tetrapeptide (A2pm->D-ala) (middle of chain) <=> two linked disacharide pentapeptide and tetrapeptide murein units (uncrosslinked, middle of chain) (rxn08897; gapfilling)
H2O + three disacharide linked murein units (tetrapeptide crosslinked tetrapeptide (A2pm->D-ala) & tetrapeptide corsslinked tetrapeptide (A2pm->D-ala)) (middle of chain) <=> three disacharide linked murein units (tetrapeptide crosslinked tetrapeptide (A2pm->D-ala), one uncrosslinked tetrapaptide) (middle of chain) (rxn08898; gapfilling)
H2O2 + L-Methionine <=> H2O + L-Methionine Sulfoxide (rxn08912; gapfilling)
H2O2 + L-Methionine <=> H2O + L-methionine-R-sulfoxide (rxn08913; gapfilling)
trdrd + L-Methionine Sulfoxide <=> H2O + L-Methionine + trdox (rxn08918; gapfilling)
trdrd + L-methionine-R-sulfoxide <=> H2O + L-Methionine + trdox (rxn08919; gapfilling)
H2O + two disacharide linked murein units, pentapeptide crosslinked tetrapeptide (A2pm->D-ala) (middle of chain) <=> Ala-Ala + two disacharide linked murein units, tripeptide crosslinked tetrapeptide (A2pm->D-ala) (middle of chain) (rxn08926; gapfilling)
H2O + two linked disacharide tetrapeptide murein units (uncrosslinked, middle of chain) <=> D-Alanine + two linked disacharide tetrapeptide and tripeptide murein units (uncrosslinked, middle of chain) (rxn08927; gapfilling)
H2O + two linked disacharide tetrapeptide and tripeptide murein units (uncrosslinked, middle of chain) <=> D-Alanine + two linked disacharide tripeptide murein units (uncrosslinked, middle of chain) (rxn08929; gapfilling)
H2O + two disacharide linked murein units, pentapeptide corsslinked tripeptide (A2pm->A2pm) (middle of chain) <=> Ala-Ala + two disacharide linked murein units, tripeptide crosslinked tripeptide (A2pm->A2pm) (middle of chain) (rxn08930; gapfilling)
2 H2O + two disacharide linked murein units, tripeptide crosslinked tripeptide (A2pm->A2pm) (middle of chain) <=> two linked disacharide tripeptide murein units (uncrosslinked, middle of chain) (rxn08931; gapfilling)
2 H2O + two disacharide linked murein units, pentapeptide corsslinked tripeptide (A2pm->A2pm) (middle of chain) <=> two linked disacharide pentapeptide and tripeptide murein units (uncrosslinked, middle of chain) (rxn08932; gapfilling)
two linked disacharide tetrapeptide murein units (uncrosslinked, middle of chain) <=> 2 N-Acetyl-D-glucosamine(anhydrous)N-Acetylmuramyl-tetrapeptide (rxn08937; gapfilling)
two linked disacharide tetrapeptide and tripeptide murein units (uncrosslinked, middle of chain) <=> N-Acetyl-D-glucosamine(anhydrous)N-Acetylmuramyl-tripeptide + N-Acetyl-D-glucosamine(anhydrous)N-Acetylmuramyl-tetrapeptide (rxn08938; gapfilling)
two linked disacharide tripeptide murein units (uncrosslinked, middle of chain) <=> H2O + 2 N-Acetyl-D-glucosamine(anhydrous)N-Acetylmuramyl-tripeptide (rxn08939; gapfilling)
2 H+ + three disacharide linked murein units (tetrapeptide crosslinked tetrapeptide (A2pm->D-ala), one uncrosslinked tetrapaptide) (middle of chain) <=> N-Acetyl-D-glucosamine(anhydrous)N-Acetylmuramyl-tetrapeptide + two disacharide linked murein units, tetrapeptide corsslinked tetrapeptide (A2pm->D-ala) (middle of chain) (rxn08940; gapfilling)
H2O + D-mannose-6-phosphate <=> Phosphate + D-Mannose (rxn08948; gapfilling)
H2O + dIMP <=> Phosphate + Deoxyinosine (rxn09010; gapfilling)
H2O + dITP <=> Phosphate + H+ + dIDP (rxn09011; gapfilling)
H2O + dATP <=> PPi + H+ + dAMP (rxn09013; gapfilling)
H2O + TTP <=> PPi + H+ + dTMP (rxn09014; gapfilling)
H2O + GTP <=> Guanosine + Triphosphate (rxn09016; gapfilling)
core oligosaccharide lipid A + (O16 antigen)x4 undecaprenyl diphosphate <=> Bactoprenyl diphosphate + (O16 antigen)x4 core oligosaccharide lipid A (rxn09021; gapfilling)
2 O16 antigen undecaprenyl diphosphate <=> H+ + Bactoprenyl diphosphate + (O16 antigen)x2 undecaprenyl diphosphate (rxn09022; gapfilling)
(O16 antigen)x2 undecaprenyl diphosphate + O16 antigen undecaprenyl diphosphate <=> H+ + Bactoprenyl diphosphate + (O16 antigen)x3 undecaprenyl diphosphate (rxn09023; gapfilling)
(O16 antigen)x3 undecaprenyl diphosphate + O16 antigen undecaprenyl diphosphate <=> H+ + Bactoprenyl diphosphate + (O16 antigen)x4 undecaprenyl diphosphate (rxn09024; gapfilling)
Acetyl-CoA + rhamanosyl-N-acetylglucosamyl-undecaprenyl diphosphate <=> CoA + O-acetyl-rhamanosyl-N-acetylglucosamyl-undecaprenyl diphosphate (rxn09025; gapfilling)
UDP-D-galacto-1,4-furanose + glucosyl-O-acetyl-rhamanosyl-N-acetylglucosamyl-undecaprenyl diphosphate <=> UDP + H+ + galactofuranosyl-glucosyl-O-acetyl-rhamanosyl-N-acetylglucosamyl-undecaprenyl diphosphate (rxn09027; gapfilling)
UDP-glucose + O-acetyl-rhamanosyl-N-acetylglucosamyl-undecaprenyl diphosphate <=> UDP + H+ + glucosyl-O-acetyl-rhamanosyl-N-acetylglucosamyl-undecaprenyl diphosphate (rxn09028; gapfilling)
UDP-glucose + galactofuranosyl-glucosyl-O-acetyl-rhamanosyl-N-acetylglucosamyl-undecaprenyl diphosphate <=> UDP + H+ + O16 antigen undecaprenyl diphosphate (rxn09029; gapfilling)
Octadecenoyl-CoA <=> H+ + (2E)-Octadecenoyl-CoA (rxn09038; gapfilling)
S-Adenosyl-L-methionine + 2-Octaprenyl-6-methoxy-1,4-benzoquinol <=> S-Adenosyl-homocysteine + H+ + 2-Octaprenyl3-methyl-6-methoxy- 1,4-benzoquinol (rxn09039; gapfilling)
0.5 O2 + 2-Octaprenyl3-methyl-6-methoxy- 1,4-benzoquinol <=> 2-Octaprenyl-3-methyl-5-hydroxy-6-methoxy-1,4-benzoquinol (rxn09040; gapfilling)
3 H2O + 2 ATP + NAD + 2-Octaprenyl3-methyl-6-methoxy- 1,4-benzoquinol <=> NADH + 2 ADP + 2 Phosphate + 3 H+ + 2-Octaprenyl-3-methyl-5-hydroxy-6-methoxy-1,4-benzoquinol (rxn09041; gapfilling)
0.5 O2 + 2-Octaprenyl-6-methoxyphenol <=> 2-Octaprenyl-6-methoxy-1,4-benzoquinol (rxn09042; gapfilling)
3 H2O + 2 ATP + NAD + 2-Octaprenyl-6-methoxyphenol <=> NADH + 2 ADP + 2 Phosphate + 3 H+ + 2-Octaprenyl-6-methoxy-1,4-benzoquinol (rxn09043; gapfilling)
H2O + 1,2-didodecanoyl-sn-glycerol 3-phosphate <=> Phosphate + H+ + 1,2-Diacyl-sn-glycerol didodecanoyl (rxn09062; gapfilling)
H2O + 1,2-ditetradecanoyl-sn-glycerol 3-phosphate <=> Phosphate + H+ + 1,2-Diacyl-sn-glycerol ditetradecanoyl (rxn09063; gapfilling)
H2O + 1,2-ditetradec-7-enoyl-sn-glycerol 3-phosphate <=> Phosphate + H+ + 1,2-Diacyl-sn-glycerol ditetradec-7-enoyl (rxn09064; gapfilling)
H2O + 1,2-dihexadecanoyl-sn-glycerol 3-phosphate <=> Phosphate + H+ + 1,2-Diacyl-sn-glycerol dihexadecanoyl (rxn09065; gapfilling)
H2O + 1,2-dihexadec-9-enoyl-sn-glycerol 3-phosphate <=> Phosphate + H+ + 1,2-Diacyl-sn-glycerol dihexadec-9-enoyl (rxn09066; gapfilling)
H2O + 1,2-dioctadecanoyl-sn-glycerol 3-phosphate <=> Phosphate + H+ + 1,2-Diacyl-sn-glycerol dioctadecanoyl (rxn09067; gapfilling)
H2O + 1,2-dioctadec-11-enoyl-sn-glycerol 3-phosphate <=> Phosphate + H+ + 1,2-Diacyl-sn-glycerol dioctadec-11-enoyl (rxn09068; gapfilling)
3-phosphoadenylylsulfate + glutaredoxin (reduced) <=> Adenosine 3-5-bisphosphate + H+ + Sulfite + glutaredoxin (oxidized) (rxn09069; gapfilling)
NAD + Pyridoxine phosphate <=> NADH + Pyridoxal phosphate + H+ (rxn09071; gapfilling)
NAD + 4-(Phosphonooxy)-threonine + 1-deoxy-D-xylulose5-phosphate <=> 2 H2O + NADH + Phosphate + CO2 + H+ + Pyridoxine phosphate (rxn09072; gapfilling)
kdo2-lipid a + phosphatidylethanolamine dihexadec-9enoyl <=> 1,2-Diacyl-sn-glycerol dihexadec-9-enoyl + phosphoethanolamine KDO(2)-lipid (A) (rxn09082; gapfilling)
kdo2-lipid a + phosphatidylethanolamine dioctadec-11-enoyl <=> 1,2-Diacyl-sn-glycerol dioctadec-11-enoyl + phosphoethanolamine KDO(2)-lipid (A) (rxn09083; gapfilling)
Succinate + Propionyl-CoA <=> Succinyl-CoA + Propionate (rxn09174; gapfilling)
1.5 O2 + ProtoporphyrinogenIX <=> 3 H2O + Protoporphyrin (rxn09179; gapfilling)
2 O2 + Ubiquinol-8 <=> 2 H+ + 2 O2- + Ubiquinone-8 (rxn09219; gapfilling)
2 O2 + Menaquinol 8 <=> 2 H+ + 2 O2- + Menaquinone 8 (rxn09220; gapfilling)
ATP + Ribose 1-phosphate <=> ADP + H+ + Ribose 1,5-bisphosphate (rxn09221; gapfilling)
H2O + ribose-5-phosphate <=> Phosphate + D-Ribose (rxn09222; gapfilling)
3 H+ + dTDP-rhamnose + kdo-phospho-heptosyl-phospho-heptosyl-heptosyl-kdo2-lipidA <=> dTDP + inner core oligosaccharide lipid A (rxn09225; conditional)
ADP + glutaredoxin (reduced) <=> H2O + dADP + glutaredoxin (oxidized) (rxn09231; gapfilling)
GDP + glutaredoxin (reduced) <=> H2O + dGDP + glutaredoxin (oxidized) (rxn09232; gapfilling)
CDP + glutaredoxin (reduced) <=> H2O + dCDP + glutaredoxin (oxidized) (rxn09233; gapfilling)
UDP + glutaredoxin (reduced) <=> H2O + dUDP + glutaredoxin (oxidized) (rxn09234; gapfilling)
ATP + flavodoxin (reduced) <=> H2O + dATP + flavodoxin (oxidized) (rxn09235; gapfilling)
GTP + flavodoxin (reduced) <=> H2O + dGTP + flavodoxin (oxidized) (rxn09236; gapfilling)
CTP + flavodoxin (reduced) <=> H2O + dCTP + flavodoxin (oxidized) (rxn09237; gapfilling)
UTP + flavodoxin (reduced) <=> H2O + dUTP + flavodoxin (oxidized) (rxn09238; gapfilling)
ATP + L-Serine + 2 H+ <=> PPi + L-seryl-AMP (rxn09245; gapfilling)
Tetradecenoyl-CoA <=> H+ + (2E)-Tetradecenoyl-CoA (rxn09288; gapfilling)
H2O + UDP-N-acetyl-D-galactosamine <=> 2 H+ + UMP + N-Acetyl-D-galactosamine 1-phosphate (rxn09340; gapfilling)
H2O + UDP-N-acetylglucosamine <=> 2 H+ + UMP + N-Acetyl-D-glucosamine1-phosphate (rxn09341; gapfilling)
H2O + UDP-galactose <=> 2 H+ + UMP + D-Galactose 1-phosphate (rxn09348; gapfilling)
NAD + UDPglucuronate <=> NADH + CO2 + UDP-4-keto-pyranose (rxn09351; gapfilling)
L-Glutamate + UDP-4-keto-pyranose <=> 2-Oxoglutarate + uridine 5''-diphospho- (rxn09354; gapfilling)
H2O + UDPglucuronate <=> H+ + UMP + D-Glucuronate 1-phosphate (rxn09355; gapfilling)
ATP + UDP-MurNAc + L-alanine-D-glutamate-meso-2,6-diaminoheptanedioate <=> ADP + Phosphate + H+ + UDP-N-acetylmuramoyl-L-alanyl-D-gamma-glutamyl-meso-2-6-diaminopimelate (rxn09358; gapfilling)
H2O + UDP-N-acetylmuramoyl-L-alanyl-D-gamma-glutamyl-meso-2,6-diaminopimelate-D-alanine <=> D-Alanine + UDP-N-acetylmuramoyl-L-alanyl-D-gamma-glutamyl-meso-2-6-diaminopimelate (rxn09359; gapfilling)
ATP + UDP-MurNAc + L-alanine-D-glutamate-meso-2,6-diaminoheptanedioate-D-alanine <=> ADP + Phosphate + H+ + UDP-N-acetylmuramoyl-L-alanyl-D-gamma-glutamyl-meso-2,6-diaminopimelate-D-alanine (rxn09360; gapfilling)
H2O + undecaprenyl phosphate-4-amino-4-formyl-L-arabinose <=> Formate + undecaprenyl phosphate-4-amino-4-deoxy-L-arabinose (rxn09363; gapfilling)
UDP-glucose + glycogen(n-1) <=> UDP + Glycogen (rxn09398; gapfilling)
Amylose <=> Glycogen (rxn09399; gapfilling)
Succinate + Ubiquinone-6 <=> Fumarate + Ubiquinol-6 (rxn09417; gapfilling)
6 NADPH + Acetyl-CoA + 8 H+ + 3 Malonyl-CoA <=> 2 H2O + 6 NADP + 4 CoA + 3 CO2 + octanoate (rxn09420; gapfilling)
6 NADPH + Acetyl-CoA + 9 H+ + 3 Malonyl-CoA <=> 3 H2O + 6 NADP + 3 CoA + 3 CO2 + Octanoyl-CoA (rxn09421; gapfilling)
2 NADPH + 3 H+ + Malonyl-CoA + tetracosanoate <=> H2O + 2 NADP + CoA + CO2 + hexacosanoate (rxn09423; gapfilling)
6 NADPH + 9 H+ + 3 Malonyl-CoA + ocdca <=> 3 H2O + 6 NADP + 3 CoA + 3 CO2 + tetracosanoate (rxn09424; gapfilling)
2 NADPH + 3 H+ + Malonyl-CoA + Palmitoyl-CoA <=> H2O + 2 NADP + CoA + CO2 + strcoa (rxn09427; gapfilling)
2 NADPH + 3 H+ + Malonyl-CoA + Palmitate <=> H2O + 2 NADP + CoA + CO2 + ocdca (rxn09429; gapfilling)
2 NADPH + 3 H+ + Malonyl-CoA + Myristoyl-CoA <=> H2O + 2 NADP + CoA + CO2 + Palmitoyl-CoA (rxn09431; gapfilling)
2 NADPH + 3 H+ + Malonyl-CoA + Myristic acid <=> H2O + 2 NADP + CoA + CO2 + Palmitate (rxn09433; gapfilling)
2 NADPH + 3 H+ + Malonyl-CoA + Lauroyl-CoA <=> H2O + 2 NADP + CoA + CO2 + Myristoyl-CoA (rxn09435; gapfilling)
2 NADPH + 3 H+ + Malonyl-CoA + ddca <=> H2O + 2 NADP + CoA + CO2 + Myristic acid (rxn09437; gapfilling)
2 NADPH + 3 H+ + Malonyl-CoA + Decanoyl-CoA <=> H2O + 2 NADP + CoA + CO2 + Lauroyl-CoA (rxn09438; gapfilling)
2 NADPH + 3 H+ + Malonyl-CoA + Decanoate <=> H2O + 2 NADP + CoA + CO2 + ddca (rxn09440; gapfilling)
2 NADPH + 3 H+ + Malonyl-CoA + Octanoyl-CoA <=> H2O + 2 NADP + CoA + CO2 + Decanoyl-CoA (rxn09441; gapfilling)
2 NADPH + 3 H+ + Malonyl-CoA + octanoate <=> H2O + 2 NADP + CoA + CO2 + Decanoate (rxn09443; gapfilling)
ATP + CoA + octanoate <=> PPi + AMP + Octanoyl-CoA (rxn09444; gapfilling)
ATP + CoA + H+ + octadecynoate <=> PPi + AMP + Octadecynoyl-CoA (rxn09447; gapfilling)
ATP + CoA + H+ + tetradecenoate <=> PPi + AMP + Tetradecenoyl-CoA (rxn09451; gapfilling)
ATP + CoA + ddca <=> PPi + AMP + Lauroyl-CoA (rxn09452; gapfilling)
ATP + CoA + Decanoate <=> PPi + AMP + Decanoyl-CoA (rxn09453; gapfilling)
H2O + Octadecynoyl-ACP <=> ACP + octadecynoate (rxn09454; gapfilling)
H2O + Octadecenoyl-ACP <=> ACP + octadecenoate (rxn09455; gapfilling)
NADPH + O2 + H+ + Octadecenoyl-CoA <=> 2 H2O + NADP + Octadecynoyl-CoA (rxn09457; gapfilling)
NADPH + O2 + 2 H+ + strcoa <=> 2 H2O + NADP + Octadecenoyl-CoA (rxn09458; gapfilling)
NADPH + O2 + 2 H+ + Palmitoyl-CoA <=> 2 H2O + NADP + Hexadecenoyl-CoA (rxn09459; gapfilling)
NADPH + O2 + 2 H+ + Myristoyl-CoA <=> 2 H2O + NADP + Tetradecenoyl-CoA (rxn09460; gapfilling)
8 H2O + 8 NAD + 6 O2 + 8 CoA + Octadecynoyl-CoA <=> 8 NADH + 9 Acetyl-CoA + 6 H2O2 + 9 H+ (rxn09464; gapfilling)
8 H2O + 8 NAD + NADPH + 7 O2 + 8 CoA + Octadecynoyl-CoA <=> 8 NADH + NADP + 9 Acetyl-CoA + 7 H2O2 + 8 H+ (rxn09465; gapfilling)
8 H2O + 8 NAD + 2 NADPH + 8 O2 + 8 CoA + Octadecynoyl-CoA <=> 8 NADH + 2 NADP + 9 Acetyl-CoA + 8 H2O2 + 7 H+ (rxn09466; gapfilling)
8 H2O + 8 NAD + 7 O2 + 8 CoA + Octadecenoyl-CoA <=> 8 NADH + 9 Acetyl-CoA + 7 H2O2 + 9 H+ (rxn09467; gapfilling)
8 H2O + 8 NAD + NADPH + 8 O2 + 8 CoA + Octadecenoyl-CoA <=> 8 NADH + NADP + 9 Acetyl-CoA + 8 H2O2 + 8 H+ (rxn09468; gapfilling)
7 H2O + 7 NAD + 6 O2 + 7 CoA + Hexadecenoyl-CoA <=> 7 NADH + 8 Acetyl-CoA + 6 H2O2 + 8 H+ (rxn09469; gapfilling)
7 H2O + 7 NAD + NADPH + 7 O2 + 7 CoA + Hexadecenoyl-CoA <=> 7 NADH + NADP + 8 Acetyl-CoA + 7 H2O2 + 7 H+ (rxn09470; gapfilling)
6 H2O + 6 NAD + 5 O2 + 6 CoA + Tetradecenoyl-CoA <=> 6 NADH + 7 Acetyl-CoA + 5 H2O2 + 7 H+ (rxn09471; gapfilling)
6 H2O + 6 NAD + NADPH + 6 O2 + 6 CoA + Tetradecenoyl-CoA <=> 6 NADH + NADP + 7 Acetyl-CoA + 6 H2O2 + 6 H+ (rxn09472; gapfilling)
O2 + strcoa <=> H2O2 + (2E)-Octadecenoyl-CoA (rxn09475; gapfilling)
O2 + Palmitoyl-CoA <=> H2O2 + (2E)-Hexadecenoyl-CoA (rxn09476; gapfilling)
O2 + Myristoyl-CoA <=> H2O2 + (2E)-Tetradecenoyl-CoA (rxn09477; gapfilling)
O2 + Lauroyl-CoA <=> H2O2 + (2E)-Dodecenoyl-CoA (rxn09478; gapfilling)
O2 + Decanoyl-CoA <=> H2O2 + (2E)-Decenoyl-CoA (rxn09479; gapfilling)
UTP + H+ + N-Acetyl-D-glucosamine1-phosphate <=> PPi + UDP-N-acetyl-D-galactosamine (rxn09486; gapfilling)
ATP + D-Glucose <=> ADP + H+ + beta-D-Glucose 6-phosphate (rxn09502; gapfilling)
GDP-mannose + alpha-D-mannosyl-beta-D-mannosyl-diacylchitobiosyldiphosphodolichol <=> GDP + H+ + (alpha-D-mannosyl)2-beta-D-mannosyl-diacetylchitobiosyldiphosphodolichol (rxn09506; gapfilling)
H2O + dGTP <=> Phosphate + H+ + dGDP (rxn09516; gapfilling)
H2O + dGDP <=> Phosphate + H+ + dGMP (rxn09517; gapfilling)
L-Alanine + GSH <=> Cys-Gly + 5-L-Glutamyl-L-alanine (rxn09521; gapfilling)
NADH + H+ + Ubiquinone-6 <=> NAD + Ubiquinol-6 (rxn09523; gapfilling)
H2O + 3',5'-Cyclic CMP <=> CMP + H+ (rxn09559; gapfilling)
GDP + GTP + H+ <=> Phosphate + GppppG (rxn09564; gapfilling)
ADP + GTP + H+ <=> Phosphate + P1-(5'-adenosyl),P4-(5'-guanosyl) tetraphosphate (rxn09565; gapfilling)
NAD + GSH + Formaldehyde <=> NADH + H+ + S-Formylglutathione (rxn09567; gapfilling)
0.5 O2 + 2-Octaprenylphenol (5 repeating units) <=> 2-Octaprenyl-6-hydroxyphenol (5 repeating units) (rxn09568; gapfilling)
0.5 O2 + 2-Octaprenyl3-methyl-6-methoxy-1,4-benzoquinol (5 repeating units) <=> 2-Octaprenyl-3-methyl-5-hydroxy-6-methoxy-1,4-benzoquinol (5 repeating units) (rxn09571; gapfilling)
NADPH + O2 + H+ + Ceramide-1 Sphinganine:n-C24:0) <=> H2O + NADP + Ceramide-2' Sphinganine:n-C24:0OH) (rxn09605; gapfilling)
UTP + Mevalonic acid <=> UDP + H+ + 5-phosphomevalonate (rxn09614; gapfilling)
GTP + Mevalonic acid <=> GDP + H+ + 5-phosphomevalonate (rxn09615; gapfilling)
CTP + Mevalonic acid <=> H+ + CDP + 5-phosphomevalonate (rxn09616; gapfilling)
O2 + S-Adenosyl-L-methionine + Zymosterol <=> 2 H2O + S-Adenosyl-homocysteine + H+ + 5,7,22,24(28)-Ergostatetraenol (rxn09619; gapfilling)
3 NADPH + 3 O2 + 2 H+ + 4,4-dimethylzymosterol <=> 4 H2O + 3 NADP + intermediate-methylzymosterol-I (rxn09622; gapfilling)
NADPH + H+ + zymosterol intermediate 2 <=> NADP + Zymosterol (rxn09623; gapfilling)
NAD + intermediate-methylzymosterol-I <=> NADH + CO2 + intermediate-methylzymosterol-II (rxn09626; gapfilling)
NADPH + H+ + 4,4-dimethylcholesta-8,14,24-trienol <=> NADP + 4,4-dimethylzymosterol (rxn09629; gapfilling)
2 H2O + TPP <=> 2 Phosphate + 2 H+ + Thiamin (rxn09632; gapfilling)
ATP + NADH + H+ + L-2-Aminoadipate <=> NAD + PPi + AMP + Allysine (rxn09637; gapfilling)
ATP + NADPH + H+ + L-2-Aminoadipate <=> NADP + PPi + AMP + Allysine (rxn09638; gapfilling)
H2O + O2 + N1-Acetylspermidine <=> H2O2 + 3-Aminopropanal + N-Acetylputrescine (rxn09878; gapfilling)
Acetyl-CoA + Spermine <=> CoA + H+ + N1-Acetylspermine (rxn09880; gapfilling)
H2O + NADP + Indoleacetaldehyde <=> NADPH + 2 H+ + Indoleacetate (rxn09882; gapfilling)
O-Acetyl-L-serine + Selenide <=> Acetate + H+ + L-Selenocysteine (rxn09886; gapfilling)
S-Adenosyl-L-methionine + Cytosine <=> S-Adenosyl-homocysteine + H+ + 5-Methylcytosine (rxn09888; gapfilling)
2,3-Dihydroxy-3-methylvalerate <=> H2O + (R)-2-Oxo-3-methylpentanoate (rxn09889; gapfilling)
H2O + NAD + L-Isoleucine <=> NADH + NH3 + H+ + (R)-2-Oxo-3-methylpentanoate (rxn09896; gapfilling)
ATP + 2 L-Threonine <=> ADP + Phosphate + H+ + Thr-Thr (rxn09898; gapfilling)
ATP + L-Alanine + L-Valine <=> ADP + Phosphate + H+ + Ala-Val (rxn09899; gapfilling)
ATP + L-Serine + L-Valine <=> ADP + Phosphate + H+ + Ser-Val (rxn09900; gapfilling)
ATP + Glycine + L-Leucine <=> ADP + Phosphate + H+ + Gly-Leu (rxn09901; gapfilling)
ATP + L-Serine + L-Leucine <=> ADP + Phosphate + H+ + Ser-Leu (rxn09902; gapfilling)
ATP + L-Alanine + L-Leucine <=> ADP + Phosphate + H+ + Ala-Leu (rxn09903; gapfilling)
ATP + L-Leucine + L-Threonine <=> ADP + Phosphate + H+ + Thr-Leu (rxn09904; gapfilling)
ATP + L-Alanine + L-Isoleucine <=> ADP + Phosphate + H+ + Ala-Ile (rxn09905; gapfilling)
ATP + L-Serine + L-Isoleucine <=> ADP + Phosphate + H+ + Ser-Ile (rxn09906; gapfilling)
ATP + Glycine + L-Methionine <=> ADP + Phosphate + H+ + Gly-Met (rxn09907; gapfilling)
ATP + Glycine + L-Alanine <=> ADP + Phosphate + H+ + L-alanylglycine (rxn09908; gapfilling)
ATP + L-Alanine + L-Methionine <=> ADP + Phosphate + H+ + Ala-Met (rxn09909; gapfilling)
ATP + L-Serine + L-Methionine <=> ADP + Phosphate + H+ + Ser-Met (rxn09910; gapfilling)
ATP + L-Methionine + L-Threonine <=> ADP + Phosphate + H+ + Thr-Met (rxn09911; gapfilling)
ATP + 2 L-Methionine <=> ADP + Phosphate + H+ + Met-Met (rxn09912; gapfilling)
ATP + Glycine + L-Phenylalanine <=> ADP + Phosphate + H+ + Gly-Phe (rxn09913; gapfilling)
ATP + L-Alanine + L-Phenylalanine <=> ADP + Phosphate + H+ + Ala-Phe (rxn09914; gapfilling)
ATP + L-Serine + L-Phenylalanine <=> ADP + Phosphate + H+ + Ser-Phe (rxn09915; gapfilling)
ATP + L-Phenylalanine + L-Threonine <=> ADP + Phosphate + H+ + Thr-Phe (rxn09916; gapfilling)
ATP + L-Methionine + L-Phenylalanine <=> ADP + Phosphate + H+ + Met-Phe (rxn09917; gapfilling)
ATP + Glycine + L-Tyrosine <=> ADP + Phosphate + H+ + Gly-Tyr (rxn09918; gapfilling)
ATP + Glycine + L-Serine <=> ADP + Phosphate + H+ + L-Serylglycine (rxn09919; gapfilling)
ATP + L-Alanine + L-Tyrosine <=> ADP + Phosphate + H+ + Ala-Tyr (rxn09920; gapfilling)
ATP + L-Serine + L-Tyrosine <=> ADP + Phosphate + H+ + Ser-Tyr (rxn09921; gapfilling)
ATP + L-Methionine + L-Tyrosine <=> ADP + Phosphate + H+ + Met-Tyr (rxn09922; gapfilling)
ATP + L-Alanine + L-Tryptophan <=> ADP + Phosphate + H+ + Ala-Trp (rxn09923; gapfilling)
ATP + L-Serine + L-Tryptophan <=> ADP + Phosphate + H+ + Ser-Trp (rxn09924; gapfilling)
ATP + Glycine + L-Glutamine <=> ADP + Phosphate + H+ + Gly-Gln (rxn09925; gapfilling)
ATP + L-Alanine + L-Glutamine <=> ADP + Phosphate + H+ + Ala-Gln (rxn09926; gapfilling)
ATP + L-Glutamine + L-Serine <=> ADP + Phosphate + H+ + Ser-Gln (rxn09927; gapfilling)
ATP + L-Glutamine + L-Threonine <=> ADP + Phosphate + H+ + Thr-Gln (rxn09928; gapfilling)
ATP + L-Alanine + L-Asparagine <=> ADP + Phosphate + H+ + Ala-Asn (rxn09929; gapfilling)
ATP + Glycine + L-Threonine <=> ADP + Phosphate + H+ + Thr-Gly (rxn09930; gapfilling)
ATP + L-Alanine + L-Histidine <=> ADP + Phosphate + Ala-His (rxn09931; gapfilling)
ATP + L-Serine + L-Histidine <=> ADP + Phosphate + H+ + Ser-His (rxn09932; gapfilling)
ATP + L-Methionine + L-Histidine <=> ADP + Phosphate + H+ + Met-His (rxn09933; gapfilling)
ATP + L-Alanine + L-Serine <=> ADP + Phosphate + H+ + Ser-Ala (rxn09935; gapfilling)
ATP + L-Alanine + L-Serine <=> ADP + Phosphate + H+ + Ala-Ser (rxn09936; gapfilling)
ATP + 2 L-Serine <=> ADP + Phosphate + H+ + Ser-Ser (rxn09937; gapfilling)
ATP + Glycine + L-Cysteine <=> ADP + Phosphate + H+ + Gly-Cys (rxn09938; gapfilling)
trdrd + L-methionine R-oxide <=> H2O + L-Methionine + trdox (rxn09940; gapfilling)
H2O2 + L-Methionine <=> H2O + L-methionine R-oxide (rxn09941; gapfilling)
H2O2 + L-Methionine <=> H2O + L-Methionine S-oxide (rxn09942; gapfilling)
MTTL + O-Succinyl-L-homoserine <=> Succinate + L-Methionine + H+ (rxn09948; gapfilling)
2 Acetyl-CoA + Spermine <=> 2 CoA + 2 H+ + N1,N12-Diacetylspermine (rxn09949; gapfilling)
L-Aspartate + 4-methylthio 2-oxobutyrate <=> Oxaloacetate + L-Methionine (rxn09950; gapfilling)
Starch <=> Dextrin (rxn09952; gapfilling)
H2O + NAD + Decanal <=> NADH + 2 H+ + Decanoate (rxn09956; gapfilling)
H2O + NAD + Dodecanal <=> NADH + 2 H+ + ddca (rxn09958; gapfilling)
H2O + NAD + tetradecanal <=> NADH + 2 H+ + Myristic acid (rxn09960; gapfilling)
H2O + NAD + Pentadecanal <=> NADH + 2 H+ + pentadecanoate (C15:0) (rxn09961; gapfilling)
H2O + NAD + Propanal <=> NADH + 2 H+ + Propionate (rxn09967; gapfilling)
H2O + NAD + pentanal <=> NADH + 2 H+ + Valerate (rxn09972; gapfilling)
H2O + NAD + hexanal <=> NADH + 2 H+ + Hexanoate (rxn09973; gapfilling)
H2O + NAD + Heptanal <=> NADH + 2 H+ + HPA (rxn09974; gapfilling)
Heme + 2 L-Cysteine <=> C15817 (rxn10001; gapfilling)
3 O2 + Heme <=> 2 H+ + Heme D (rxn10002; gapfilling)
CTP + L-Cysteine + 4-phosphopantothenate <=> Phosphate + H+ + CDP + (R)-4'-Phosphopantothenoyl-L-cysteine (rxn10003; gapfilling)
Fe+2 + Sirochlorin <=> 3 H+ + Siroheme (rxn10007; gapfilling)
ATP + CoA + Fatty acid (Iso-C16:1) <=> PPi + AMP + Iso-C16:1 CoA (rxn10019; gapfilling)
ATP + CoA + Fatty acid (Anteiso-C17:1) <=> PPi + AMP + Anteiso-C17:1 CoA (rxn10020; gapfilling)
ATP + CoA + Fatty acid (Iso-C17:1) <=> PPi + AMP + Iso-C17:1 CoA (rxn10021; gapfilling)
11 NADPH + 16 H+ + 6 Malonyl-CoA + 2-Methylbutyryl-CoA <=> 5 H2O + 11 NADP + 7 CoA + 6 CO2 + Fatty acid (Anteiso-C17:1) (rxn10026; gapfilling)
15 NADPH + Acetyl-CoA + 22 H+ + 8 Malonyl-CoA <=> 7 H2O + 15 NADP + 9 CoA + 8 CO2 + octadecenoate (rxn10030; gapfilling)
11 NADPH + 16 H+ + 6 Malonyl-CoA + Isobutyryl-CoA <=> 5 H2O + 11 NADP + 7 CoA + 6 CO2 + Fatty acid (Iso-C16:1) (rxn10034; gapfilling)
13 NADPH + Acetyl-CoA + 19 H+ + 7 Malonyl-CoA <=> 6 H2O + 13 NADP + 8 CoA + 7 CO2 + hexadecenoate (rxn10036; gapfilling)
11 NADPH + 16 H+ + 6 Malonyl-CoA + Isovaleryl-CoA <=> 5 H2O + 11 NADP + 7 CoA + 6 CO2 + Fatty acid (Iso-C17:1) (rxn10038; gapfilling)
O2 + hemeO <=> H2O + hemeA (rxn10048; gapfilling)
ATP + Deoxyinosine <=> ADP + H+ + dIMP (rxn10055; gapfilling)
NAD + GTP <=> NADP + GDP + H+ (rxn10056; gapfilling)
NAD + dATP <=> NADP + H+ + dADP (rxn10057; gapfilling)
NAD + dGTP <=> NADP + H+ + dGDP (rxn10058; gapfilling)
NAD + dCTP <=> NADP + H+ + dCDP (rxn10059; gapfilling)
FAD + Choline <=> Betaine aldehyde + FADH2 (rxn10062; gapfilling)
H2O + NAD + FAD + Butyryl-CoA <=> NADH + H+ + Acetoacetyl-CoA + FADH2 (rxn10074; gapfilling)
Undecaprenyl-diphospho N-acetylglucosamine-N-acetylmannosaminuronate-N-acetamido-4,6-dideoxy-D-galactose <=> H+ + Bactoprenyl diphosphate + Enterobacterial common antigen polysaccharide (Ecoli) (rxn10078; gapfilling)
2 UDP-glucose + 2 CDPethanolamine + 3 CMP-KDO + kdo2-lipid a + 3 ADP-L-glycero-D-manno-heptose <=> 3 ADP + 2 UDP + 3 CMP + 3 H+ + 2 CDP + lipopolysaccharide (Ecoli) (rxn10088; gapfilling)
S-Adenosyl-L-methionine + 2-Demethylmenaquinone 8 => S-Adenosyl-homocysteine + H+ + Menaquinone 8 (rxn10094; conditional)
  requires: Ubiquinone/menaquinone biosynthesis methyltransferase UbiE (EC 2.1.1.-)
NADPH + Dodecanoyl-ACP + Malonyl-acyl-carrierprotein- <=> NADP + CO2 + HMA + ACP (rxn10100; gapfilling)
2 NADH + Acetyl-CoA + 2 H+ <=> 2 NAD + CoA + Ethanol (rxn10139; gapfilling)
ATP + L-Lysine + Phosphatidylglycerol dihexadecanoyl <=> PPi + AMP + Palmitoyllysylphophatidylglycerol (rxn10325; gapfilling)
ATP + L-Lysine + Phosphatidylglycerol ditetradecanoyl <=> PPi + AMP + Myristoyllysylphophatidylglycerol (rxn10326; gapfilling)
ATP + L-Lysine + Phosphatidylglycerol dioctadecanoyl <=> PPi + AMP + Stearoyllysylphophatidylglycerol (rxn10327; gapfilling)
ATP + L-Lysine + Diisoheptadecanoylphosphatidylglycerol <=> PPi + AMP + Isoheptadecanoyllysylphophatidylglycerol (rxn10328; gapfilling)
ATP + L-Lysine + Dianteisoheptadecanoylphosphatidylglycerol <=> PPi + AMP + Anteisoheptadecanoyllysylphophatidylglycerol (rxn10329; gapfilling)
ATP + L-Lysine + Diisotetradecanoylphosphatidylglycerol <=> PPi + AMP + Isotetradecanoyllysylphophatidylglycerol (rxn10330; gapfilling)
ATP + L-Lysine + Diisopentadecanoylphosphatidylglycerol <=> PPi + AMP + Isopentadecanoyllysylphophatidylglycerol (rxn10331; gapfilling)
ATP + L-Lysine + Dianteisopentadecanoylphosphatidylglycerol <=> PPi + AMP + Anteisopentadecanoyllysylphophatidylglycerol (rxn10332; gapfilling)
ATP + L-Lysine + Diisohexadecanoylphosphatidylglycerol <=> PPi + AMP + Isohexadecanoyllysylphophatidylglycerol (rxn10333; gapfilling)
Amylose <=> Maltopentaose (rxn10348; gapfilling)
Phosphate + branching glycogen <=> Glucose-1-phosphate + glycogen(n-1)branch (rxn10363; gapfilling)
10-Formyltetrahydrofolate + uridine 5''-diphospho- <=> Tetrahydrofolate + uridine 5''-diphospho-one (rxn10381; gapfilling)
Undecaprenylphosphate + uridine 5''-diphospho-one <=> UDP + H+ + undecaprenyl phosphate-4-amino-4-formyl-L-arabinose (rxn10382; gapfilling)
GTP + L-Lactate <=> GDP + H+ + 2-phospho-L-lactate (rxn10420; gapfilling)
NADH + H+ + L-Cysteine + 7-oxoheptanoic acid <=> NAD + L-Serine + 7-mercaptoheptanoic acid (rxn10424; gapfilling)
dATP + dAMP <=> 2 dADP (rxn10427; gapfilling)
Adenosylcobinamide-GDP + N1-(alpha-D-ribosyl)-5-hydroxybenzimidazole <=> H+ + GMP + Adenosylcobalamin-HBI (rxn10429; gapfilling)
H2O + Acetyl-CoA + 2-oxohexanedioic acid <=> CoA + H+ + (R)-(homo)2citrate (rxn10433; gapfilling)
Acetyl-CoA + 2-Oxoglutarate <=> CoA + H+ + trans-homoaconitate (rxn10434; gapfilling)
H2O + Acetyl-CoA + 2-oxoheptanedioic acid <=> CoA + H+ + (R)-(homo)3citrate (rxn10435; gapfilling)
H2O + Acetyl-CoA + 2-oxooctanedioic acid <=> Glycerate + Pimeloyl-CoA (rxn10436; gapfilling)
H+ + 2-oxooctanedioic acid <=> CO2 + 7-oxoheptanoic acid (rxn10437; gapfilling)
H+ + 2,3-O-phytanyl-sn-glycero-1-phosphoserine <=> CO2 + 2,3-O-phytanyl-sn-glycero-1-phosphoethanolamine (rxn10440; gapfilling)
8 NADPH + 8 H+ + 2,3-di-O-geranyl-sn-glycerol-1-phospho-3'-sn-glycerol <=> 8 NADP + 2,3-di-O-phytanyl-sn-glycerol-1-phospho-3'-sn-glycerol (rxn10441; gapfilling)
Acetyl-CoA + L-beta-Lysine <=> CoA + H+ + N-epsilon-acetyl-beta-lysine (rxn10445; gapfilling)
Glycerol-3-phosphate + CDP-2,3-digeranylgeranyl-sn-glycerol <=> CMP + H+ + 2,3-di-O-geranyl-sn-glycerol-1-phospho-3'-sn-glycerol phosphate (rxn10454; gapfilling)
Glycerol-3-phosphate + CDP-2-O-(3'-hydroxy)geranyl-3-O-geranyl-sn-glycerol <=> CMP + H+ + 2-O-(3'-hydroxy)geranyl-3-O-geranyl-sn-glycerol-1-phospho-3'-sn-glycerol phosphate (rxn10455; gapfilling)
CTP + H+ + digeranylgeranylglyceryl phosphate <=> PPi + CDP-2,3-digeranylgeranyl-sn-glycerol (rxn10456; gapfilling)
CTP + H+ + 2-O-(3'-hydroxy)geranyl-3-O-geranyl-sn-glycerol <=> PPi + CDP-2-O-(3'-hydroxy)geranyl-3-O-geranyl-sn-glycerol (rxn10457; gapfilling)
ATP + coenzyme ferredoxin 420-2 (oxidized) <=> PPi + coenzyme F390 (adenosine) (rxn10466; gapfilling)
GTP + coenzyme ferredoxin 420-2 (oxidized) <=> PPi + coenzyme F390 (guanosine) (rxn10467; gapfilling)
H2O + cis-Homoaconitate <=> threo-isohomocitrate (rxn10472; gapfilling)
H2O + Acetyl-CoA + 2 ferredoxin (oxidized) 2[4Fe-4S] + tetrahydrosarcinapterin <=> CoA + CO2 + 2 H+ + 2 ferredoxin (reduced) 2[4Fe-4S] + N5-methyl-tetrahydrosarcinapterin (rxn10478; gapfilling)
H2O + sulfoethylcysteine <=> NH3 + Pyruvate + CoM (rxn10479; gapfilling)
NADH + 2 Cob(II)yrinate diamide <=> NAD + 2 Cob(I)yrinate diamide (rxn10482; gapfilling)
H2O + 2 ATP + 2 L-Glutamine + Cobyrinate <=> 2 ADP + PPi + 2 L-Glutamate + H+ + Cob(II)yrinate diamide (rxn10483; gapfilling)
Geranylgeranyl diphosphate + (S)-3-O-geranylgeranylglyceryl phosphate <=> PPi + digeranylgeranylglyceryl phosphate (rxn10485; gapfilling)
H2O + 2,3-di-O-geranyl-sn-glycerol-1-phospho-3'-sn-glycerol phosphate <=> Phosphate + 2,3-di-O-geranyl-sn-glycerol-1-phospho-3'-sn-glycerol (rxn10487; gapfilling)
H2O + 2-O-(3'-hydroxy)geranyl-3-O-geranyl-sn-glycerol-1-phospho-3'-sn-glycerol phosphate <=> Phosphate + 2-O-(3'-hydroxy)geranyl-3-O-geranyl-sn-glycerol-1-phospho-3'-sn-glycerol (rxn10488; gapfilling)
S-Dihydroorotate + coenzyme ferredoxin 420-2 (oxidized) <=> Orotate + coenzyme ferredoxin 420-2 (reduced) (rxn10489; gapfilling)
2-Amino-4-hydroxy-6-hydroxymethyl-7-8-dihydropteridinediphosphate + 4-(B-D-ribofuranosyl)aminobenzene 5'-phosphate <=> PPi + 7,8-dihydropterin-6-ylmethyl-4-(B-D-ribofuranosyl) aminobenzene 5'-phosphate (rxn10491; gapfilling)
3,7-dideoxy-D-threo-hepto-2,6-diulosonate <=> 5-Dehydroquinate (rxn10492; gapfilling)
NADH + H+ + 6-deoxy-5-ketofructose 1-phosphate <=> NAD + 6-deoxy-5-ketomannitol 1-phosphate (rxn10493; gapfilling)